A drug group

## Class
  Antibacterial
  DG01710  beta-Lactam antibiotic
  DG01714  Cephalosporin skeleton group
  DG01488  Cephem
  DG01804  Oxyimino beta-lactam

This drug group is Ceftolozane.
KEGG drug group DG01210

## Members
  D10097  Ceftolozane (USAN)
  D10098  Ceftolozane sulfate (JAN/USAN)
